Pathway figure: Transgenerational epigenetic inheritance of axonal regeneration after spinal cord injury
Paper: Transgenerational epigenetic inheritance of axonal regeneration after spinal cord injury. Andy Madrid, et al. Environ Epigenet. 2023;9(1):dvad002. PMC9949995, F2
Candidate Homo sapiens genes, from OCR of the figure and alias matching: FOLR1, DHFR, MTHFR, HLA-DRB1
Candidate Mus musculus genes, from OCR of the figure and alias matching: Folr1, Dhfr, thf, Mthfr

Caption: The folate and methylation pathway. Folic acid enters the cell through the FOLR1, which is upregulated with injury. The folic acid molecule is then converted into the active tetrahydrofolate (THF) form by DHFR. This allows the eventual production of nucleotides and certain amino acids, as well as the transfer of the methyl group into the methionine-methylation cycle. The latter occurs through the B12-dependent MS step. Subsequently, S-adenosylmethionine (SAM) is the substrate used by the methyltransferase enzymes for the methylation reactions. The inhibition of FOLR1, DHFR, MS, and DNMT suppresses CNS regeneration. In turn, the activation of DNMT enhances CNS regeneration (MTX: methotrexate; 3-ABA: 3-aminobenzamide; SAH: S-adenosylhomocysteine) (reproduced from previous publication) []
